# leucine-rich repeat and guanylate kinase domain-containing protein
KEGG ortholog K25549
Symbol: LRGUK

Genes in model organisms:
* Homo sapiens (human): LRGUK
* Rattus norvegicus (rat): Lrguk
